MNXR136345: cystathione peroxisomal transport

Reaction: D-cystathionine [side 1] = D-cystathionine [side 2]
Mass and charge balanced. Transport between compartments.
Compounds:
- D-cystathionine (MNXM729663; metacycM:CPD0-1563), C7H14N2O4S, charge 0, SMILES [NH3+][C@H](CCSC[C@@H]([NH3+])C(=O)[O-])C(=O)[O-]

The same reaction in each source database:
- ModelSEED rxn10398 (cystathione peroxisomal transport; CYSTtp; cystathione transport): Cystathionine [inside] = Cystathionine [outside]
- ModelSEED rxn31817 (TR_met928_c_m; cystathione transport): Cystathionine [inside] = Cystathionine [outside]
- ModelSEED rxn31820 (TR_met928_c_v; cystathione transport): Cystathionine [inside] = Cystathionine [outside]
